Nitrate reduction (assimilation) in Aliivibrio fischeri (strain MJ11) (Vibrio fischeri)

Class: Nitrogen metabolism

Member: Cytochrome c-552, gene nrfA (VFMJ11_1649), UniProt B5FEY0, EC 1.7.2.2
  6 Fe(III)-[cytochrome c] + NH4(+) + 2 H2O = 6 Fe(II)-[cytochrome c] + nitrite + 8 H(+) [RHEA:13089]
  Cofactors: Ca(2+), heme c
  Location: Periplasm
  Evidence for the pathway: by sequence model
